YCG1 (SGD:S000002733)
GO-CAM causal activity model. Organism: Saccharomyces cerevisiae S288C.

Annotated activities:
- YCG1 has chromatin binding [genetic interaction: PMID 11864994]
- YCG1 acts in negative regulation of meiotic DNA double-strand break formation [mutant phenotype: PMID 25103240]
- YCG1 acts in meiotic chromosome separation [mutant phenotype: PMID 14662740]
- YCG1 acts in mitotic sister chromatid segregation [mutant phenotype: PMID 11864994]
- YCG1 acts in synaptonemal complex assembly [mutant phenotype: PMID 14662740]
- YCG1 acts in mitotic chromosome condensation [mutant phenotype: PMID 11864994]
- YCG1 acts in meiotic chromosome condensation [mutant phenotype: PMID 14662740]
- YCG1 acts in tRNA gene clustering [mutant phenotype: PMID 18708579]
- YCG1 acts in rDNA chromatin condensation [mutant phenotype: PMID 18708580]
Other statements:
- YCG1 (part of condensin complex) [direct assay: PMID 10811823]